a 3-oxo-fatty acyl-CoA + NADPH + H(+) = a 3-hydroxy-fatty acyl-CoA + NADP(+)
Rhea reaction RHEA:33759

Left side:
- a 3-oxo-fatty acyl-CoA [3-oxo-fatty acyl-CoA(4−)]: CHEBI:57347; formula C24H33N7O18P3SR, charge -4; SMILES [1*]C(=O)CC(=O)SCCNC(=O)CCNC(=O)[C@H](O)C(C)(C)COP(=O)([O-])OP(=O)([O-])OC[C@H]1O[C@@H](n2cnc3c(N)ncnc32)[C@H](O)[C@@H]1OP(=O)([O-])[O-]
- NADPH [NADPH(4−)]: CHEBI:57783; formula C21H26N7O17P3, charge -4; SMILES NC(=O)C1=CN([C@@H]2O[C@H](COP(=O)([O-])OP(=O)([O-])OC[C@H]3O[C@@H](n4cnc5c(N)ncnc54)[C@H](OP(=O)([O-])[O-])[C@@H]3O)[C@@H](O)[C@H]2O)C=CC1
- H(+) [hydron]: CHEBI:15378; formula H, charge 1; SMILES [H+]
Right side:
- a 3-hydroxy-fatty acyl-CoA [3-hydroxy fatty acyl-CoA(4−)]: CHEBI:65102; formula C24H35N7O18P3SR, charge -4; SMILES *C(O)CC(=O)SCCNC(=O)CCNC(=O)[C@H](O)C(C)(C)COP(=O)([O-])OP(=O)([O-])OC[C@H]1O[C@@H](n2cnc3c(N)ncnc32)[C@H](O)[C@@H]1OP(=O)([O-])[O-]
- NADP(+) [NADP(3−)]: CHEBI:58349; formula C21H25N7O17P3, charge -3; SMILES NC(=O)c1ccc[n+]([C@@H]2O[C@H](COP(=O)([O-])OP(=O)([O-])OC[C@H]3O[C@@H](n4cnc5c(N)ncnc54)[C@H](OP(=O)([O-])[O-])[C@@H]3O)[C@@H](O)[C@H]2O)c1
Reaction SMILES (left to right): [1*]C(=O)CC(=O)SCCNC(=O)CCNC(=O)[C@H](O)C(C)(C)COP(=O)([O-])OP(=O)([O-])OC[C@H]1O[C@@H](N2C=NC3=C2N=CN=C3N)[C@H](O)[C@@H]1OP(=O)([O-])[O-].NC(=O)C1=CN([C@@H]2O[C@H](COP(=O)([O-])OP(=O)([O-])OC[C@H]3O[C@@H](N4C=NC5=C4N=CN=C5N)[C@H](OP(=O)([O-])[O-])[C@@H]3O)[C@@H](O)[C@H]2O)C=CC1.[H+]>>*C(O)CC(=O)SCCNC(=O)CCNC(=O)[C@H](O)C(C)(C)COP(=O)([O-])OP(=O)([O-])OC[C@H]1O[C@@H](N2C=NC3=C2N=CN=C3N)[C@H](O)[C@@H]1OP(=O)([O-])[O-].NC(=O)C1=CC=C[N+]([C@@H]2O[C@H](COP(=O)([O-])OP(=O)([O-])OC[C@H]3O[C@@H](N4C=NC5=C4N=CN=C5N)[C@H](OP(=O)([O-])[O-])[C@@H]3O)[C@@H](O)[C@H]2O)=C1
Status: approved, chemically balanced.
General form of 5 reaction(s):
- 3-hydroxyoctadecanoyl-CoA + NADP(+) = 3-oxooctadecanoyl-CoA + NADPH + H(+) (RHEA:35299)
- 3-hydroxyisopentadecanoyl-CoA + NADP(+) = 3-oxoisopentadecanoyl-CoA + NADPH + H(+) (RHEA:35303)
- 3-hydroxyisoheptadecanoyl-CoA + NADP(+) = 3-oxoisoheptadecanoyl-CoA + NADPH + H(+) (RHEA:35311)
- 3-hydroxyicosanoyl-CoA + NADP(+) = 3-oxoeicosanoyl-CoA + NADPH + H(+) (RHEA:35339)
- 3-hydroxydocosanoyl-CoA + NADP(+) = 3-oxodocosanoyl-CoA + NADPH + H(+) (RHEA:35343)

Literature: PMID:17719544
